DMPK (Homo sapiens): relations recorded in PhosphoSitePlus

DMPK controls phosphorylation of SRF [PMID 12809504, 19778940].